CAMP signalling pathway on the MonAzPs biosynthesis in engineered M
Enhancement of Monascus yellow pigments production by activating the cAMP signalling pathway in Monascus purpureus HJ11. Jiawei Liu, et al. Microb Cell Fact. 2020;19:224. PMC7720387, Fig. 1

Regulation of cAMP signalling pathway on the MonAzPs biosynthesis in engineered M. purpureus HJ11. The concentration of cAMP was negatively regulated by MrPDE. PKA, which was activated by cAMP, modulated the expression of MonAzPs biosynthetic gene cluster indirectly. The enzymes from cluster produced MonAzPs. cAMP, cyclic adenosine monophosphate; PKA, protein kinase A; CA, adenylate cyclase
